polydatin
Rattus norvegicus, Comparative Toxicogenomics Database, MeSH C058229

Interactions in context:
- polydatin inhibits the reaction [AGT protein modified form results in increased expression of CYBB mRNA] (PMID 25488910)
- polydatin inhibits the reaction [AGT protein modified form results in increased expression of CYBB protein] (PMID 25488910)
- polydatin inhibits the reaction [AGT protein modified form results in increased expression of MYH7 mRNA] (PMID 25488910)
- polydatin inhibits the reaction [AGT protein modified form results in increased expression of NOX4 mRNA] (PMID 25488910)
- polydatin inhibits the reaction [AGT protein modified form results in increased expression of NOX4 protein] (PMID 25488910)
- polydatin inhibits the reaction [AGT protein modified form results in increased expression of NPPA mRNA] (PMID 25488910)
- polydatin inhibits the reaction [AGT protein modified form results in increased expression of TGFB1 protein] (PMID 25488910)
- polydatin inhibits the reaction [Arsenic Trioxide results in decreased activity of CAT protein] (PMID 29130132)
- polydatin inhibits the reaction [Arsenic Trioxide results in increased expression of IL1B mRNA] (PMID 29130132)
- polydatin inhibits the reaction [OVAL protein results in increased secretion of IL4 protein] (PMID 23840142)
- LCT protein results in increased hydrolysis of polydatin analog (PMID 17009167)
- polydatin inhibits the reaction [2,2'-dipyridyl disulfide results in increased expression of NPPA protein] (PMID 25449040)
- polydatin inhibits the reaction [Phenylephrine results in increased expression of NPPA protein] (PMID 25449040)
- polydatin inhibits the reaction [2,2'-dipyridyl disulfide results in increased phosphorylation of PPP1R12A protein] (PMID 25449040)
- polydatin inhibits the reaction [Phenylephrine results in increased phosphorylation of PPP1R12A protein] (PMID 25449040)
- polydatin inhibits the reaction [Arsenic Trioxide results in increased expression of RELA mRNA] (PMID 29130132)
- polydatin inhibits the reaction [Phenylephrine results in increased activity of RHOA protein] (PMID 25449040)
- polydatin inhibits the reaction [Arsenic Trioxide results in increased expression of TNF mRNA] (PMID 29130132)
- polydatin inhibits the reaction [Arsenic Trioxide results in increased expression of TP53 mRNA] (PMID 29130132)

Effects on cell and tissue processes:
- polydatin inhibits the reaction [Arsenic Trioxide results in increased cellular response to DNA damage stimulus], in Leukocytes, Mononuclear (PMID 29130132)
- polydatin inhibits the reaction [Arsenic Trioxide results in decreased glutathione biosynthetic process], in Blood (PMID 29130132)
- polydatin inhibits the reaction [Arsenic Trioxide results in decreased glutathione biosynthetic process], in Liver (PMID 29130132)
- polydatin inhibits the reaction [Arsenic Trioxide results in decreased glutathione biosynthetic process], in Kidney (PMID 29130132)
- polydatin inhibits the reaction [Arsenic Trioxide results in decreased glutathione biosynthetic process], in Brain (PMID 29130132)
- polydatin inhibits the reaction [Arsenic Trioxide results in decreased glutathione biosynthetic process], in Lung (PMID 29130132)
- polydatin inhibits the reaction [Arsenic Trioxide results in decreased glutathione biosynthetic process], in Heart (PMID 29130132)
- polydatin inhibits the reaction [OVAL protein results in increased histamine secretion by mast cell], in Serum, Mast Cells (PMID 23840142)
- polydatin inhibits the reaction [OVAL protein results in increased histamine secretion by mast cell], in Intestinal Mucosa, Mast Cells (PMID 23840142)
- polydatin inhibits the reaction [OVAL protein results in increased immunoglobulin production involved in immunoglobulin-mediated immune response], in Serum (PMID 23840142)
- polydatin inhibits the reaction [OVAL protein results in increased inflammatory response to antigenic stimulus], in Intestine, Small (PMID 23840142)
- polydatin inhibits the reaction [2,2'-dipyridyl disulfide results in increased lipid catabolic process], in Myocytes, Cardiac, Cells, Cultured (PMID 25449040)
- polydatin inhibits the reaction [Arsenic Trioxide results in increased lipid catabolic process], in Blood (PMID 29130132)
- polydatin inhibits the reaction [Arsenic Trioxide results in increased lipid catabolic process], in Liver (PMID 29130132)
- polydatin inhibits the reaction [Arsenic Trioxide results in increased lipid catabolic process], in Kidney (PMID 29130132)
- polydatin inhibits the reaction [Arsenic Trioxide results in increased lipid catabolic process], in Brain (PMID 29130132)
- polydatin inhibits the reaction [Arsenic Trioxide results in increased lipid catabolic process], in Lung (PMID 29130132)
- polydatin inhibits the reaction [Arsenic Trioxide results in increased lipid catabolic process], in Heart (PMID 29130132)
- [polydatin affects regulation of store-operated calcium channel activity] inhibits the reaction [OVAL protein results in increased mast cell degranulation], in Peritoneum, Mast Cells (PMID 23840142)
- polydatin inhibits the reaction [OVAL protein results in increased mast cell degranulation], in Peritoneum, Mast Cells (PMID 23840142)
- polydatin results in increased nitric oxide biosynthetic process, in Myocytes, Cardiac, Cells, Cultured (PMID 25449040)
- polydatin inhibits the reaction [AGT protein modified form results in increased positive regulation of cardiac muscle hypertrophy], in Myocytes, Cardiac (PMID 25488910)
- polydatin inhibits the reaction [AGT protein modified form results in increased positive regulation of superoxide anion generation], in Myocytes, Cardiac, Cells, Cultured (PMID 25488910)
- polydatin inhibits the reaction [2,2'-dipyridyl disulfide results in increased reactive oxygen species biosynthetic process], in Myocytes, Cardiac, Cells, Cultured (PMID 25449040)
- polydatin inhibits the reaction [Phenylephrine results in increased reactive oxygen species biosynthetic process], in Myocytes, Cardiac, Cells, Cultured (PMID 25449040)
- polydatin inhibits the reaction [Arsenic Trioxide results in decreased superoxide dismutase activity], in Liver (PMID 29130132)
- polydatin inhibits the reaction [Arsenic Trioxide results in decreased superoxide dismutase activity], in Kidney (PMID 29130132)
- polydatin inhibits the reaction [Arsenic Trioxide results in decreased superoxide dismutase activity], in Brain (PMID 29130132)
- polydatin inhibits the reaction [Arsenic Trioxide results in decreased superoxide dismutase activity], in Lung (PMID 29130132)
- polydatin inhibits the reaction [Arsenic Trioxide results in decreased superoxide dismutase activity], in Heart (PMID 29130132)
- polydatin inhibits the reaction [Arsenic Trioxide results in decreased superoxide dismutase activity], in Erythrocytes (PMID 29130132)
